2-deoxy-D-ribose 1-phosphate degradation in Escherichia coli O157:H7

Class: Carbohydrate degradation

Sub-pathway: D-glyceraldehyde 3-phosphate and acetaldehyde from 2-deoxy-alpha-D-ribose 1-phosphate
Step 1 of 2: Phosphopentomutase, gene deoB (Z5985), UniProt P0A6K8, EC 5.4.2.7
  2-deoxy-alpha-D-ribose 1-phosphate = 2-deoxy-D-ribose 5-phosphate [RHEA:27658]
  alpha-D-ribose 1-phosphate = D-ribose 5-phosphate [RHEA:18793]
  Cofactors: Mn(2+)
  Location: Cytoplasm
  Function: Isomerase that catalyzes the conversion of deoxy-ribose 1-phosphate (dRib-1-P) and ribose 1-phosphate (Rib-1-P) to deoxy-ribose 5-phosphate (dRib-5-P) and ribose 5-phosphate (Rib-5-P), respectively.
  Evidence for the pathway: by sequence model
Step 2 of 2: Deoxyribose-phosphate aldolase, gene deoC (Z5983), UniProt Q8XB36, EC 4.1.2.4
  2-deoxy-D-ribose 5-phosphate = D-glyceraldehyde 3-phosphate + acetaldehyde [RHEA:12821]
  Location: Cytoplasm
  Function: Catalyzes a reversible aldol reaction between acetaldehyde and D-glyceraldehyde 3-phosphate to generate 2-deoxy-D-ribose 5-phosphate.
  Evidence for the pathway: by sequence model
